MNXR167738: reaction in the MetaNetX namespace

Reaction: hexadecanoate + H(+) + glycerol = 1-hexadecanoylglycerol + H2O
Mass and charge balanced.

The same reaction in each source database:
- Rhea 39959: 1-hexadecanoylglycerol + H2O = glycerol + hexadecanoate + H(+)
